EC 2.4.1.226: N-acetylgalactosaminyl-proteoglycan 3-beta-glucuronosyltransferase (BRENDA) (part 1 of 2)
Reaction: UDP-alpha-D-glucuronate + N-acetyl-beta-D-galactosaminyl-(1->4)-beta-D-glucuronosyl-proteoglycan = UDP + beta-D-glucuronosyl-(1->3)-N-acetyl-beta-D-galactosaminyl-(1->4)-beta-D-glucuronosyl-proteoglycan
Class: Transferases > Glycosyltransferases > Hexosyltransferases
Synonyms: ChGn-1, chondroitin beta-glucuronyltransferase, chondroitin glucuronyltransaferase II, chondroitin glucuronyltransferase, chondroitin glucuronyltransferase II, chondroitin sulfate beta-1,4-N-acetylgalactosaminyltransferase-1, chondroitin sulfate glucoronyltransferase, chondroitin sulfate glucuronyltransferase, chondroitin sulfate glucuronyltransferase/chondroitin synthase-3, chondroitin sulfate N-acetylgalactosaminyltransferase-1, chondroitin sulfate synthase 1, chondroitin sulfate synthase-1, chondroitin sulfate synthase-2, chondroitin sulfate synthase-3, chondroitin synthase, chondroitin synthase-3, ChSy, ChSy-1, ChSy-3, CHSY1, CHSY2, CHSY3, CSGalNAcT-1, CSGlcA-T, CSGlcAT, CSGlcAT-II, CSGlcAT/ChSy-3, CSS2, GlcAT-II, glucuronyltransferase, uridine diphosphoglucuronate-chondroitin, glucuronyltransferase-II, UDP-glucuronate:chondroitin glucuronyltransferase
KEGG pathways: Glycosaminoglycan biosynthesis - chondroitin sulfate / dermatan sulfate
MetaCyc pathways: chondroitin biosynthesis
BRENDA pathways: sulfated glycosaminoglycan metabolism

Kitagawa, H.; Ujikawa, M.; Sugahara, K. Developmental changes in serum UDP-GlcA:chondroitin glucuronyltransferase activity (1996), J. Biol. Chem., 271, 6583-6585.
Organisms: Bos taurus, Gallus gallus gallus, Homo sapiens, Rattus norvegicus
Protein: fetal, newborn calf, calf, adult animals [Bos taurus]; white leghorn [Gallus gallus gallus]; Wistar rats [Rattus norvegicus]
Reaction and mechanism: UDP-alpha-D-glucuronate + [protein]-3-O-(beta-D-GalNAc-(1->4)-beta-D-GlcA-(1->3)-beta-D-Gal-(1->3)-beta-D-Gal-(1->4)-beta-D-Xyl)-L-serine = UDP + [protein]-3-O-(beta-D-GlcA-(1->3)-beta-D-GalNAc-(1->4)-beta-D-GlcA-(1->3)-beta-D-Gal-(1->3)-beta-D-Gal-(1->4)-beta-D-Xyl)-L-serine (transfer to polymer most likely through a beta(1-3) linkage) [Homo sapiens, Rattus norvegicus, Bos taurus, Gallus gallus gallus]
Natural substrates and products: UDP-alpha-D-glucuronate + N-acetyl-beta-D-galactosaminyl-(1-4)-beta-D-glucuronosyl-proteoglycan -> UDP + beta-D-glucuronosyl-(1-3)-N-acetyl-beta-D-galactosaminyl-(1-4)-beta-D-glucuronosyl-proteoglycan [Homo sapiens, Rattus norvegicus, Bos taurus, Gallus gallus gallus]
Substrates and products: UDP-glucuronic acid + chondroitin -> UDP + N-acetylchondrosine glucuronic acid beta(1-3)N-acetylgalactosamine [Homo sapiens, Rattus norvegicus, Bos taurus, Gallus gallus gallus]
Metals and ions: Mn2+ [Homo sapiens, Rattus norvegicus, Bos taurus, Gallus gallus gallus]
Specific activity: highest at the middle prenatal stage in the bovine and chicken sera, highest at the late prenatal stage in the rat serum [Homo sapiens, Rattus norvegicus, Bos taurus, Gallus gallus gallus]
Source tissue: blood serum [Homo sapiens, Rattus norvegicus, Bos taurus, Gallus gallus gallus]
Temperature optimum: 37 °C (enzyme assay) [Homo sapiens, Rattus norvegicus, Bos taurus, Gallus gallus gallus]

Kitagawa, H.; Ujikawa, M.; Tsutsumi, K.; Tamura, J.I.; Neumann, K.W.; Ogawa, T.; Sugahara, K. Characterization of serum beta-glucuronyltransferase involved in chondroitin sulfate biosynthesis (1997), Glycobiology, 7, 905-911.
Organisms: Bos taurus
Reaction and mechanism: UDP-alpha-D-glucuronate + [protein]-3-O-(beta-D-GalNAc-(1->4)-beta-D-GlcA-(1->3)-beta-D-Gal-(1->3)-beta-D-Gal-(1->4)-beta-D-Xyl)-L-serine = UDP + [protein]-3-O-(beta-D-GlcA-(1->3)-beta-D-GalNAc-(1->4)-beta-D-GlcA-(1->3)-beta-D-Gal-(1->3)-beta-D-Gal-(1->4)-beta-D-Xyl)-L-serine (transfer to the acceptor through a beta-linkage)
Natural substrates and products: UDP-alpha-D-glucuronate + N-acetyl-beta-D-galactosaminyl-(1-4)-beta-D-glucuronosyl-proteoglycan -> UDP + beta-D-glucuronosyl-(1-3)-N-acetyl-beta-D-galactosaminyl-(1-4)-beta-D-glucuronosyl-proteoglycan
Substrates and products: further substrates: chondroitin heptaserine, pentaserine, non-sulfated odd-numbered oligosaccharides with a N-acetylgalactosamine residue at the non-reducing terminus except for a trisaccharide; no substrates: a trisaccharide-serine, an alpha-N-acetylgalactosamine-capped pentasaccharide-serine; the glucuronic acid transfer rate roughly increases with increasing chain length; 6-O-sulfation of non-reducing terminal N-acetylgalactosamine markedly enhances glucuronic acid transfer; UDP-glucuronic acid + chondroitin -> UDP + N-acetylchondrosine glucuronic acid beta(1-3)N-acetylgalactosamine
Metals and ions: Mn2+
KM: 0.051 mM for UDP-glucuronic acid
Source tissue: blood serum (fetal bovine serum)
pH optimum: 5.5-6 (sodium acetate buffer)
Purification: partially

Gotoh, M.; Yada, T.; Sato, T.; Akashima, T.; Iwasaki, H.; Mochizuki, H.; Inaba, N.; Togayachi, A.; Kudo, T.; Watanabe, H.; Kimata, K.; Narimatsu, H. Molecular cloning and characterization of a novel chondroitin sulfate glucuronyltransferase that transfers glucuronic acid to N-acetylgalactosamine (2002), J. Biol. Chem., 277, 38179-38188.
Organisms: Homo sapiens
Protein: CHPF2 (Q9P2E5) (further cDNA: Kazusa DNA Research Institute number KIAA1402)
Substrates and products: the glucuronic acid transfer rate roughly increases with increasing chain length; no substrates: chondroitin, chondroitin sulfate, dermatan sulfate, N-acetylheparosan, hyaluronan, heparan sulfate, heparin, hyaluronan heptasaccharides; UDP-alpha-D-glucuronic acid + N-acetyl-D-galactosaminyl chondroitin polysaccharide -> UDP + beta-D-GlcA-(1->3)-beta-D-GalNAc-(1->4)-chondroitin polysaccharide (polysaccharide substrate used after beta-glucuronidase treatment); UDP-glucuronic acid + chondroitin heptasaccharide -> ? (heptasaccharide having a N-acetylgalactosamine residue at its non-reducing terminus); UDP-glucuronic acid + chondroitin sulfate heptasaccharide -> ? (heptasaccharide having a N-acetylgalactosamine residue at its non-reducing terminus); UDP-glucuronic acid + chondroitin sulfate undecasaccharide -> ?
Metals and ions: Mn2+
KM: 0.0653 mM for chondroitin sulfate undecasaccharide; 0.0824 mM for UDP-glucuronic acid
Temperature optimum: 37 °C (enzyme assay)
Cloning: enzyme domain containing beta-3-glycosyltransferase motifs, expressed in COS-7 cells ATCCCRL 1651

Kitagawa, H.; Izumikawa, T.; Uyama, T.; Sugahara, K. Molecular cloning of a chondroitin polymerizing factor that cooperates with chondroitin synthase for chondroitin polymerization (2003), J. Biol. Chem., 278, 23666-23671.
Organisms: Homo sapiens
Protein: CHPF (Q8IZ52)
Reaction and mechanism: UDP-alpha-D-glucuronate + [protein]-3-O-(beta-D-GalNAc-(1->4)-beta-D-GlcA-(1->3)-beta-D-Gal-(1->3)-beta-D-Gal-(1->4)-beta-D-Xyl)-L-serine = UDP + [protein]-3-O-(beta-D-GlcA-(1->3)-beta-D-GalNAc-(1->4)-beta-D-GlcA-(1->3)-beta-D-Gal-(1->3)-beta-D-Gal-(1->4)-beta-D-Xyl)-L-serine (enzyme has dual function possessing both glucuronyltransferase and N-acetylgalactosaminyltransferase activities)
Natural substrates and products: UDP-alpha-D-glucuronate + chondroitin -> UDP + beta-D-glucuronosyl-(1,3)-chondroitin (chondroitin polymerization in disaccharide units by glucuronyltransferase and N-acetylgalactosaminyltransferase activities of the enzyme)
Substrates and products: in vitro activity of the recombinant enzyme requires concomitant expression of the chondroitin polymerizing factor ChPF in a fusion protein, mixing of separately expressed proteins does not result in an active complex, overview; UDP-alpha-D-glucuronate + alpha-thrombomodulin -> UDP + beta-D-glucuronosyl-(1,3)-alpha-thrombomodulin; UDP-alpha-D-glucuronate + beta-D-glucuronosyl-(1,3)-beta-D-galactosyl-(1,3)-beta-D-galactosyl-1,4-beta-D-xylose-1-O-Gly-Ser-Gly-Glu -> UDP + ? (synthetic tetrasaccharide substrate); UDP-alpha-D-glucuronate + beta-D-glucuronosyl-(1,3)-beta-D-galactosyl-(1,3)-beta-D-galactosyl-1,4-beta-D-xylose-1-O-serine -> UDP + ? (synthetic tetrasaccharide substrate); UDP-alpha-D-glucuronate + chondroitin -> UDP + beta-D-glucuronosyl-(1,3)-chondroitin
Metals and ions: Mn2+
Specific activity: 0.00000004 µmol/min/mg (glucuronyltransferase of recombinant wild-type enzyme secreted from COS-1 cells); 0.00000314 µmol/min/mg (glucuronyltransferase of recombinant mutant fusion protein consisting of enzyme and chondroitin polymerizing factor secreted from COS-1 cells)
pH optimum: 6.5 (assay at)
Temperature optimum: 37 °C (assay at)
Cloning: genetic organization, coexpression of enzyme and chondroitin polymerizing factor as fusion protein in COS-1 cells, secretion into the cell culture medium
Names used: chondroitin synthase; ChSy

Yada, T.; Gotoh, M.; Sato, T.; Shionyu, M.; Go, M.; Kaseyama, H.; Iwasaki, H.; Kikuchi, N.; Kwon, Y.D.; Togayachi, A.; Kudo, T.; Watanabe, H.; Narimatsu, H.; Kimata, K. Chondroitin sulfate synthase-2. Molecular cloning and characterization of a novel human glycosyltransferase homologous to chondroitin sulfate glucuronyltransferase, which has dual enzymatic activities (2003), J. Biol. Chem., 278, 30235-30247.
Organisms: Homo sapiens
Protein: CHPF (Q8IZ52) (chondroitin sulfate synthase-2, i.e. CSS2; 2 enzymes: CSGlcAT-II and CSS2)
Reaction and mechanism: UDP-alpha-D-glucuronate + [protein]-3-O-(beta-D-GalNAc-(1->4)-beta-D-GlcA-(1->3)-beta-D-Gal-(1->3)-beta-D-Gal-(1->4)-beta-D-Xyl)-L-serine = UDP + [protein]-3-O-(beta-D-GlcA-(1->3)-beta-D-GalNAc-(1->4)-beta-D-GlcA-(1->3)-beta-D-Gal-(1->3)-beta-D-Gal-(1->4)-beta-D-Xyl)-L-serine (enzyme has dual function possessing both glucuronyltransferase and N-acetylgalactosaminyltransferase activities)
Substrates and products: substrate specificities of enzymes CSGlcAT-II and CSS2 in truncated form; UDP-alpha-D-glucuronate + C11-oligosaccharide of chondroitin sulfate A -> ?; UDP-alpha-D-glucuronate + chondroitin -> UDP + beta-D-glucuronosyl-(1,3)-chondroitin (and oligosaccharide of chondroitin with chain length of C11); UDP-alpha-D-glucuronate + chondroitin sulfate A -> UDP + beta-D-glucuronosyl-(1,3)-chondroitin sulfate A (and oligosaccharide of chondroitin sulfate with chain length of C11)
Metals and ions: Co2+ (17% and 31% as effective as Mn2+ for glucuronyltransferase and N-acetylgalactosaminyltransferase activities, respectively); Mn2+ (best metal ion, optimal concentration is 10 mM for both activities)
KM: 0.027 mM for C11-oligosaccharide of chondroitin sulfate A (pH 6.2, 37°C, CSS2); 0.263 mM for UDP-alpha-D-glucuronate (pH 6.2, 37°C, CSS2)
Localisation: membrane (enzyme is a type II membrane protein)
Source tissue: CSS2 is ubiquitously expressed; ovary (CSS2, high level expression); pancreas (CSS2, high level expression); placenta (CSS2, high level expression); small intestine (CSS2, high level expression); stomach (CSS2, high level expression)
Subunits: structure modeling of the C-terminus
pH optimum: 6.2 (assay at)
Temperature optimum: 37 °C (assay at)
Cloning: DNA and amino acid sequence determination and analysis, expression of putative catalytic domains of CSGlcAT-II and CSS2 in COS-7 cells as FLAG-tagged soluble proteins, which possesses glucuronyltransferase and N-acetylgalactosaminyltransferase activities as the wild-type enzyme
Purification: recombinant FLAG-tagged soluble catalytic domain from COS-7 cells
Names used: chondroitin sulfate glucuronyltransferase; chondroitin sulfate synthase-2; CSGlcAT-II; CSS2; GlcAT-II

Sakai, K.; Kimata, K.; Sato, T.; Gotoh, M.; Narimatsu, H.; Shinomiya, K.; Watanabe, H. Chondroitin sulfate N-acetylgalactosaminyltransferase-1 plays a critical role in chondroitin sulfate synthesis in cartilage (2007), J. Biol. Chem., 282, 4152-4161.
Organisms: Homo sapiens, Mus musculus
Source tissue: cartilage (by in situ hybridization and real time RT-PCR of developing cartilage, CSGal-NAcT-1 exhibits the highest level of expression among other glycosyltransferases involved in chondroitin sulphate synthesis) [Homo sapiens]; cartilage (in heterozygote and homozygote aggrecan-null cartilage where aggrecan transcription is decreased, CSGal-NAcT-1 transcription diminishs accordingly) [Mus musculus]
Variants: adenoviral gene delivery of the enzyme into intervertebral discs of 4-month -old ICR mice displays a substantial increase in the level of chondroitin sulfate biosynthesis [Homo sapiens]; overexpression of the enzyme in chondrocytic cells further enhances chondroitin sulfate biosynthesis but not that of the aggrecan core protein, indicating that the enzyme activity is not saturated in the cells and that aggrecan synthesized in the overexpressing cells is heavier than the native molecule [Homo sapiens]
Application: medicine (CSGalNAcT-1 plays a critical role in chondroitin sulfate biosynthesis in cartilage) [Homo sapiens]; medicine (CSGalNAcT-1 plays a critical role in chondroitin sulphate biosynthesis in cartilage) [Mus musculus]
Names used: chondroitin sulfate N-acetylgalactosaminyltransferase-1 [Mus musculus, Homo sapiens]; CSGalNAcT-1 [Mus musculus, Homo sapiens]

Izumikawa, T.; Uyama, T.; Okuura, Y.; Sugahara, K.; Kitagawa, H. Involvement of chondroitin sulfate synthase-3 (chondroitin synthase-2) in chondroitin polymerization through its interaction with chondroitin synthase-1 or chondroitin-polymerizing factor (2007), Biochem. J., 403, 545-552.
Organisms: Homo sapiens
Protein: ChSy-2 (A2V663)
Substrates and products: CSGlcA-T exhibits polymerization activity on alpha-thrombomodulin using alpha-thrombomodulin as acceptor incubated with UDP-Gal-NAc and UDP-GlcUA. The chain length of chondroitin formed by the co-expressed proteins ChSy-1,ChSy-2 (CSS3), or ChPF in various combinations is different; polymerization reactions carried out using alpha-thrombomodulin as an acceptor co-incubated with UDP-GalNAc and UDP-GlcA
Metals and ions: Mg2+
Activators (+): chondroitin synthase-1 (co-expressed with chondroitin synthase-1 CSS3 also exhibits polymerase activity); chondroitin-polymerizing factor (co-expressed with ChPF (chondroitin-polymerizing factor) enzyme shows chondroitin polymerase activity)
Localisation: Golgi apparatus
Variants: D184A (mutant protein which lacks any glycosyltransferase activity but interacts with other ChSy family members shows that the glycosyltransferase activity of CSGlcA-T plays an important role in chondroitin polymerization); overexpression of CSGlcA-T increases the amount of chondroitin sulfate in HeLa cells, whereas the RNA interference of CSGlcA-T results in a reduction of the amount of chondroitin sulphate in the cells; overexpression of CSS3 increases the amount of chondroitin sulfate in HeLa cells, while the RNA interference of CSS3 results in a reduction in the amount of CS in the cells
pH optimum: 6.5 (assay at)
Temperature optimum: 37 °C (assay at)
Cloning: expressed in COS-1 cells
Purification: a soluble form of CSGlcA-T is generated by replacing the first 57 amino acids of the protein with a cleavable insulin signal sequence and a protein A IgG-binding domain. The soluble protein is expressed in COS-1 cells as a recombinant protein fused with the protein A IgG-binding domain. The fusion protein secreted into the medium is adsorbed onto IgG-Sepharose beads for purification to eliminate endogenous glycosyltransferases, and then the protein-bound beads are used as an enzyme source
Names used: chondroitin sulfate glucoronyltransferase; chondroitin sulfate synthase-3 (enzyme possesses dual enzymatic GalNAcT-II (N-acetylgalactosaminyltransferase-II) and GlcAT-II (glucuronyltransferase-II) activities); chondroitin synthase-3; ChSy-3; CSGlcA-T (enzyme posseses weak GlcAT-II and GalNAcT-II activities)

Ogawa, H.; Shionyu, M.; Sugiura, N.; Hatano, S.; Nagai, N.; Kubota, Y.; Nishiwaki, K.; Sato, T.; Gotoh, M.; Narimatsu, H.; Shimizu, K.; Kimata, K.; Watanabe, H. Chondroitin sulfate synthase-2/chondroitin polymerizing factor has two variants with distinct function (2010), J. Biol. Chem., 285, 34155-34167.
Organisms: Mus musculus, Mus musculus C57/BL6
Natural substrates and products: CSS1, CSS2, and CSS3 contain two glycosyltransferase domains, beta-3 domain at the N-terminal region and beta-4 domain at the C-terminal region and exhibit dual enzymatic activities of N-acetylgalactosaminyltransferase-II, GalNAcTII, and glucuronyltransferase-II, GlcAT-II. Chondroitin sulfate glucuronyltransferase, similarly containing two glycosyltransferase domains, shows only GlcAT-I activity, EC 2.4.1.135 [Mus musculus, Mus musculus C57/BL6]; UDP-alpha-D-glucuronate + N-acetyl-beta-D-galactosaminyl-(1->4)-beta-D-glucuronosyl-proteoglycan -> UDP + beta-D-glucuronosyl-(1->3)-N-acetyl-beta-D-galactosaminyl-(1->4)-beta-D-glucuronosyl-proteoglycan [Mus musculus, Mus musculus C57/BL6]
Substrates and products: CSS2A exhibits both GalNAcT-II and GlcAT-II activities, CSS2B also shows both GalNAcT-II and GlcAT-II activities, but they are 82.8% and 26.5% that of CSS2A, respectively [Mus musculus, Mus musculus C57/BL6]; UDP-alpha-D-glucuronate + N-acetyl-beta-D-galactosaminyl-(1->4)-beta-D-glucuronosyl-proteoglycan -> UDP + beta-D-glucuronosyl-(1->3)-N-acetyl-beta-D-galactosaminyl-(1->4)-beta-D-glucuronosyl-proteoglycan (chondroitin sulfate A-8, chondroitin sulfate C-8,chondroitin-8, and GlcUAbeta1-3Galbeta1-3Galbeta1-4Xylbeta1-O-methoxy-phenyl as acceptor substrates) [Mus musculus, Mus musculus C57/BL6]
Metals and ions: Mn2+ (activates) [Mus musculus]
Specific activity: 0.0000006 µmol/min/mg (recombinant CSS2B variant in COS-7 cells, pH 6.2, 37°C) [Mus musculus]; 0.0000024 µmol/min/mg (recombinant CSS2A variant in COS-7 cells, pH 6.2, 37°C) [Mus musculus]
Function: malfunction (reduced glucuronyltransferase activity for splice variant CSS2B and no polymerizing activity for CSS2B co-expressed with CSS1, in contrast to splice variant CSS2A co-expressed with CSS1) [Mus musculus]; either of CSS2A, CSS2B, and CSS1/ChSy-1 heterogeneously and homogeneously interact with each other, suggesting that they form a complex of multimers [Mus musculus]; physiological function (CSS2 is involved in elongation of chondroitin sulfate chains. Splice variant CSS2A facilitates chondroitin sulfate biosynthesis, while splice variant CSS2B inhibits it, molecular modeling and mechanisms of chondroitin sulfate biosynthesis regulation, overview. The ratio of CSS2 variants correlates with age-dependent change of chondroitin sulfate chain length in brain of mice) [Mus musculus]
Localisation: endoplasmic reticulum (both splice variants CSS2A and CSS2B) [Mus musculus]; Golgi apparatus (both splice variants CSS2A and CSS2B) [Mus musculus]
Source tissue: brain [Mus musculus]; cartilage [Mus musculus]; fibroblast [Mus musculus]
Subunits: homology modeling of the N-terminal domain of CSS2 variants, three-dimensional structure of the N-terminal domain of CSS2 variants showing differences in the catalytic sites, overview [Mus musculus]
pH optimum: 6.2 (assay at) [Mus musculus]
Temperature optimum: 37 °C (assay at) [Mus musculus]
Cloning: individual overexpression of soluble forms of FLAG- and Myc-tagged splice variants CSS2A and CSS2B in COS-7 cells, co-expression with CSS1. Whereas CSS2A facilitates chondroitin sulfate biosynthesis, CSS2B inhibits it. Analysis of transcription levels of CSS2 variants [Mus musculus]
Names used: GlcAT-II [Mus musculus]; glucuronyltransferase-II [Mus musculus]

Ogawa, H.; Hatano, S.; Sugiura, N.; Nagai, N.; Sato, T.; Shimizu, K.; Kimata, K.; Narimatsu, H.; Watanabe, H. Chondroitin sulfate synthase-2 is necessary for chain extension of chondroitin sulfate but not critical for skeletal development (2012), PLoS ONE, 7, e43806.
Organisms: Mus musculus
Natural substrates and products: UDP-alpha-D-glucuronate + N-acetyl-beta-D-galactosaminyl-(1->4)-beta-D-glucuronosyl-proteoglycan -> UDP + beta-D-glucuronosyl-(1->3)-N-acetyl-beta-D-galactosaminyl-(1->4)-beta-D-glucuronosyl-proteoglycan
Source tissue: CSGlcAT/ChSy-3 quantitative tissue expression analysis by realtime RT-PCR, overview
Cloning: CSGlcAT/ChSy-3 quantitative tissue expression analysis by realtime RT-PCR, overview
Names used: chondroitin sulfate glucuronyltransferase/chondroitin synthase-3; CSGlcAT; CSGlcAT/ChSy-3

Izumikawa, T.; Saigoh, K.; Shimizu, J.; Tsuji, S.; Kusunoki, S.; Kitagawa, H. A chondroitin synthase-1 (ChSy-1) missense mutation in a patient with neuropathy impairs the elongation of chondroitin sulfate chains initiated by chondroitin N-acetylgalactosaminyltransferase-1 (2013), Biochim. Biophys. Acta, 1830, 4806-4812.
Organisms: Homo sapiens
Protein: CHSY1 (Q86X52) (gene CHSY1)
Natural substrates and products: chondroitin synthase-1 has two glycosyltransferase activities: it acts as a GlcUA and a GalNAc transferase and is responsible for adding repeated disaccharide units to growing chondroitin sulfate chains; UDP-alpha-D-glucuronate + N-acetyl-beta-D-galactosaminyl-(1->4)-beta-D-glucuronosyl-proteoglycan -> UDP + beta-D-glucuronosyl-(1->3)-N-acetyl-beta-D-galactosaminyl-(1->4)-beta-D-glucuronosyl-proteoglycan
Metals and ions: Mn2+ (required)
Function: evolution (the enzyme is a member of the ChSy family); malfunction (two missense mutations occur in the chondroitin N-acetylgalactosaminyltransferase-1 gene in patients with neuropathy. These mutations are associated with a profound decrease in enzyme activity. The chondroitin synthase-1 F362S mutation in a patient with neuropathy results in a decrease in chondroitin polymerization activity and the mutant protein is defective in regulating the number of chondroitin sulfate chains via CHSY1. The progression of peripheral neuropathies may result from defects in these regulatory systems); physiological function (the enzyme initiates the elongation of chondroitin sulfate chains)
Variants: F362S (naturally occuring missense mutation of the enzyme activity-related, highly conserved residue, the mutant protein has a 56% decrease in GalNAcT-II activity and a 55% decrease in GlcAT-II activity compared to the wild-type); two missense mutations in the CHSY1 gene in patients with neuropathy. These mutations are associated with a profound decrease in enzyme activity. Construction of a soluble form of ChSy-1
pH optimum: 6.5 (assay at)
Temperature optimum: 37 °C (assay at)
Cloning: gene CHSY1, soluble forms of wild-type and mutant ChSy-1 is heterologously expressed in COS-1 cells, the recombinant enzymes are secreted to the medium, quantitative real-time RT-PCR enzyme expression analysis
Names used: chondroitin glucuronyltransferase II (UniProt); chondroitin sulfate synthase-1; ChSy-1

Hu, B.; Shi, C.; Tian, Y.; Zhang, Y.; Xu, C.; Chen, H.; Cao, P.; Yuan, W. TGF-beta induces up-regulation of chondroitin sulfate synthase 1 (CHSY1) in nucleus pulposus cells through MAPK signaling (2015), Cell. Physiol. Biochem., 37, 793-804.
Organisms: Rattus norvegicus
Protein: gene CHSY1
Natural substrates and products: UDP-alpha-D-glucuronate + N-acetyl-beta-D-galactosaminyl-(1->4)-beta-D-glucuronosyl-proteoglycan -> UDP + beta-D-glucuronosyl-(1->3)-N-acetyl-beta-D-galactosaminyl-(1->4)-beta-D-glucuronosyl-proteoglycan
Function: malfunction (silencing of CHSY1 decreases sulfated glycosaminoglycan accumulation in nucleus pulposus cells induced by TGF-beta); physiological function (chondroitin sulfate synthase 1 (CHSY1) is a glycosyltransferases involved in the biosynthesis of chondroitin and dermatan sulfate glycosaminoglycan. CHSY1 possesses dual glucuronyl-transferase and galactosaminyl-transferase activity. It can promote the transfer of both GlcUA and GalNAc from their donors UDP-GlcUA and UDP-GalNAc, respectively, to the non-reducing end of the chondroitin polymer, resulting in the elongating and accumulation of glycosaminoglycans)
Expression: down-regulated (knockdown of c-Jun and Sp1 decreases CHSY1 promoter activity, CHSY1 expression and sulfated glycosaminoglycan accumulation induced by TGF-beta); up-regulated (TGF-beta induces up-regulation of CHSY1 in nucleus pulposus cells through MAPK signaling. TGF-beta increases CHSY1 expression and promoter activity in the nucleus pulposus partially through activation of canonical Smad signaling pathway)
Source tissue: nucleus pulposus
Variants: gene silencing via shRNA sequences targeting Rattus norvegicus Smad2, Smad3, CHSY1, c-jun and Sp1, the shRNAs are transfected using a lentiviral vector
Cloning: gene chsy1, real-time PCR enzyme expression analysis
Names used: chondroitin sulfate synthase 1; CHSY1

Saigoh, K.; Yoshimura, S.; Izumikawa, T.; Miyata, S.; Tabara, Y.; Matsushita, T.; Miki, T.; Miyamoto, K.; Hirano, M.; Kitagawa, H.; Kira, J.I.; Kusunoki, S. Chondroitin sulfate beta-1,4-N-acetylgalactosaminyltransferase-1 (ChGn-1) polymorphism: association with progression of multiple sclerosis (2016), Neurosci. Res., 108, 55-59.
Organisms: Homo sapiens
Protein: CHSY1 (Q86X52) (gene CHSY1)
Natural substrates and products: UDP-alpha-D-glucuronate + N-acetyl-beta-D-galactosaminyl-(1->4)-beta-D-glucuronosyl-proteoglycan -> UDP + beta-D-glucuronosyl-(1->3)-N-acetyl-beta-D-galactosaminyl-(1->4)-beta-D-glucuronosyl-proteoglycan
Function: malfunction (missense mutations in the ChGn-1 gene results in an altered amount of chondroitin sulfate proteoglycans); physiological function (chondroitin sulfate synthase 1 (CHSY1) is the key biosynthetic enzyme forming the repeating chondroitin sulfate backbone disaccharide structure [4GlcAbeta1-3GalNAcbeta1], and polymerization of chondroitin chain by CHSY1 requires chondroitin polymerizing factors, including CHPF and CHPF2. The bifunctional enzyme CHSY1 exhibits both GlcAT-II and GalNAc-II activities)
Source tissue: lymphocyte
Variants: S126L (naturally occuring mutation, inactive mutant, the amount of chondroitin sulfate proteoglycans is reduced. In men, multiple sclerosis patients with S126L have a slower disease progression. This cSNP might be associated with the gender differences in clinical course of multiple sclerosis)
Cloning: gene ChSy-1, genotyping in healthy persons and multiple sclerosis patients, recombinant expression of wild-type and mutant enzymes in COS-1 cells
Names used: ChGn-1; chondroitin glucuronyltransferase II (UniProt); chondroitin sulfate beta-1,4-N-acetylgalactosaminyltransferase-1

Adhikara, I.M.; Yagi, K.; Mayasari, D.S.; Ikeda, K.; Kitagawa, H.; Miyata, O.; Igarashi, M.; Hatakeyama, K.; Asada, Y.; Hirata, K.I.; Emoto, N. Chondroitin sulfate N-acetylgalactosaminyltransferase-2 deletion alleviates lipoprotein retention in early atherosclerosis and attenuates aortic smooth muscle cell migration (2019), Biochem. Biophys. Res. Commun., 509, 89-95 .
Organisms: Homo sapiens, Mus musculus, Mus musculus C57BL/6J
Protein: CHPF (Q8IZ52) [Homo sapiens]; Chpf (Q6IQX7) [Mus musculus, Mus musculus C57BL/6J]
Function: malfunction (chondroitin sulfate N-acetylgalactosaminyltransferase-2 deletion alleviates lipoprotein retention in early atherosclerosis and attenuates aortic smooth muscle cell (ASMC) migration through attenuating PDGFR phosphorylation. Effects of CHPF gene deletion on the development of atherosclerosis, overview) [Homo sapiens]; malfunction (chondroitin sulfate N-acetylgalactosaminyltransferase-2 deletion alleviates lipoprotein retention in early atherosclerosis and attenuates aortic smooth muscle cell migration. Effects of ChGn-2 gene deletion on the development of atherosclerosis, overview) [Mus musculus]; physiological function (chondroitin sulfate N-acetylgalactosaminyltransferase-2 (ChGn-2) is a vital Golgi transferase that participates in enzymatic elongation of GAGs. ChGn-2 is functionally involved in the progression of atherosclerosis both in its early and advanced stages. Crucial contributions of ChGn-2 for LDL retention in the intima. Platelet-derived growth factor (PDGF) signaling is heavily involved in the development of plaques and directly regulates SMCs via platelet-derived growth factor receptor, PDGFR-beta, phosphorylation to promote phenotypic changes including smooth muscle cell migration, enzyme chondroitin sulfate N-acetylgalactosaminyltransferase-2 has a regulatory function) [Homo sapiens, Mus musculus]
Localisation: Golgi apparatus [Homo sapiens, Mus musculus]
Source tissue: aortic smooth muscle cell (ASMC) [Homo sapiens, Mus musculus]; coronary artery [Homo sapiens]; ChGn-2 expression on early and advanced atherosclerotic lesions, overview [Homo sapiens]; vascular system (vascular wall) [Homo sapiens, Mus musculus]
Variants: deletion of the ChGn-2 gene significantly reduces LDL retention in the DIT mouse model. Chondroitin sulfate N-acetylgalactosaminyltransferase-2 deletion alleviates lipoprotein retention in early atherosclerosis and attenuates aortic smooth muscle cell migration. A functional assay of ASMCs prepared from ChGn-2-/- mice displays abrogation of platelet-derived growth factor (PDGF)-mediated migration via reduced PDGF receptor phosphorylation. Evaluation of LDL retention in a diffuse intimal thickening (DIT) model using partial carotid ligation on ChGn-2/LDL receptor double knockout (ChGn-2-/-/LDLr-/-) mice [Mus musculus]
Application: medicine (gene ChGn-2 may serve as a plausible target to treat atherosclerotic-related diseases in humans) [Homo sapiens]
Names used: ChGn-2 [Homo sapiens, Mus musculus]; chondroitin sulfate N-acetylgalactosaminyltransferase-2 [Homo sapiens, Mus musculus]; CHPF [Homo sapiens]; see also EC 2.4.1.175 [Homo sapiens, Mus musculus]

Liao, W.C.; Liao, C.K.; Tseng, T.J.; Ho, Y.J.; Chen, Y.R.; Lin, K.H.; Lai, T.J.; Lan, C.T.; Wei, K.C.; Liu, C.H. Chondroitin sulfate synthase 1 enhances proliferation of glioblastoma by modulating PDGFRA stability (2020), Oncogenesis, 9, 9 .
Organisms: Homo sapiens
Protein: CHSY1 (Q86X52)
Function: malfunction (correlation between clinicopathological features and expression of CS synthases in glioma patients. The changes of cell surface CS and its contribution to malignant growth of glioma cells are analyzed, by manipulating CS synthase 1 (CHSY1) expression. Overexpression of CHSY1 inhibits PDGF-triggered decrease in PDGFRA levels, whereas CHSY1 knockdown accelerates PDGFRA decrease following PDGF stimulation. PDGFRA is highly expressed on the cell membrane of CHSY1-overexpressing GL261 tumor tissue sections. PDGFRA inhibition reverses CHSY1-mediated tumor growth in vitro and in vivo); metabolism (the biosynthesis of chondroitin sulfate (CS) chains begins with the formation of a link between N-acetylgalactosamine (GalNAc) and a common tetrasaccharide structure at a serine residue on the core protein. The next step (polymerization) is catalyzed by a group of bifunctional enzymes that have beta1-3 glucuronosyltransferase and beta1-4 N-acetylgalactosaminyltransferase activities. A single CS chain can consist of up to 50 repeating GlcA-GalNAc subunits, which are modified with sulfate groups at various positions. Three bifunctional CS synthases, CHSY1, CHPF (CHSY2), and CHSY3, control polymerization of CS chains); physiological function (CHSY1 selectively modulates platelet derived growth factor receptor alpha (PDGFRA) signaling, and that survival of a mouse model of a CHSY1-expressing tumor is increased by using a PDGFR inhibitor. CHSY1 mediates CS formation in glioma cells. CHSY1 is a crucial enzyme to modulate CS formation in GBM cells in vitro. CHSY1 selectively regulates the PDGFRA pathway and enhances PDGFRA protein stability in glioblastoma cells)
Expression: up-regulated (CHSY1 is frequently upregulated in human glioma)
Localisation: cytoplasm; extracellular; CHSY1 is mainly expressed in the paranuclear cytoplasm and strong CS56 staining in the extracellular space, plasma membrane, and cytoplasm of control cells; plasma membrane
Source tissue: A-172 cell; astrocytoma cell; GL-261 cell; glioma cell (CHSY1 is frequently upregulated in glioblastoma and correlates with high tumor grade and poor survival); oligodendroglioma cell; U-118MG cell
Variants: both CHSY1 expression and CS56 staining are dramatically decreased in CHSY1-silenced cells
Cloning: gene CHSY1, quantitative RT-PCR enzyme expressiona analysis
Names used: bifunctional CS synthase; chondroitin sulfate synthase 1; CHSY1; CS synthase 1